Regulon: glmS regulon
Species: Deinococcus deserti VCD115
Database: RegPrecise 3
Biological process: Amino sugar metabolism
Effector: Glucosamine-6-phosphate
Regulator family: RF00234
Regulog: glmS - Deinococcus-Thermus
Regulator type: RNA regulatory element
Size: 1 genes in 1 operons
Method: comparative genomics reconstruction; positions are relative to the first gene's start codon

Regulated operons:
- glmS. Element: ACGAAACAGGGCAGC... at -303 (score 36.4). Genes: glmS (Deide_21520): Glucosamine--fructose-6-phosphate aminotransferase [isomerizing] (EC 2.6.1.16).
